Pathway figure: Possible mechanism of AMLN diet and exercise on mitochondrial homeostasis during MASLD development
Paper: Altered mitochondrial unfolded protein response and FGF21 secretion in MASLD progression and the effect of exercise intervention. Xinmeng Yuan, et al. Sci Rep. 2025;15(NA). PMC11779893, F6
Candidate Homo sapiens genes, from OCR of the figure and alias matching: CLPP, LONP1, ATF4, FGF21

Caption: Possible mechanism of AMLN diet and exercise on mitochondrial homeostasis during MASLD development. Under normal circumstances, the liver is ruddy in color and the mitochondria function properly. However, alterations were found in PERK-eIF2α-ATF4 signaling pathway, mitochondrial UPR gene expression, and mitokine secretion at different stages of MASLD pathogenesis development. (A) Early stage of MASLD development: a 14-week AMLN diet induced hepatic steatosis and ER stress. This mild mitochondrial stress initiated a diverse set of retrograde stress responses, including mitonuclear communication, UPRmt, and FGF21 secretion, which contribute to maintaining mitochondrial function, enabling mitochondrial self-healing, and alleviating liver damage. (B) Late stage of MASLD development: an 18-week AMLN diet aggravated the accumulation of hepatic lipids. Severe lipid deposition led to disconnect communication between mitochondria and nuclear, impaired UPRmt through overactivating the eIF2α/ATF4 pathway, then resulted in mitochondria losing their self-repair ability. Moreover, exercise intervention significantly improved the imbalanced mitochondrial homeostasis due to chronic AMLN diet, which plays a pivotal role in reversing the progression of MASLD. Red arrows: increase effect; Black arrows: decreased effect
